References for The PTS L-Ascorbate (L-Asc) Family (TC 4.A.7)
============================================================

Campos, E., J. Aguilar, L. Baldoma, and J. Badia. (2002). The gene yjfQ encodes the repressor of the yjfR-X regulon (ula), which is involved in L-ascorbate metabolism in Escherichia coli. J. Bacteriol. 184: 6065-6068.
Greenberg, D.B., J. Stülke, and M.H. Saier, Jr. (2002). Domain analysis of transcriptional regulators bearing PTS-regulatory domains. Res. Microbiol. 153: 519-526.
Gutknecht, R., R. Beutler, L.F. Garcia-Alles, U. Baumann, and B. Erni. (2001). The dihydroxyacetone kinase of Escherichia coli utilizes a phosphoprotein instead of ATP as phosphoryl donor. EMBO J. 20: 2480-2486.
Hvorup, R., A.B. Chang, and M.H. Saier, Jr. (2003). Bioinformatic analyses of the bacterial L-ascorbate phosphotransferase system permease family. J. Mol. Microbiol. Biotechnol. 6: 191-205.
Luo P., Yu X., Wang W., Fan S., Li X. and Wang J. (2015). Crystal structure of a phosphorylation-coupled vitamin C transporter. Nat Struct Mol Biol. 22(3):238-41.
Luo, P., S. Dai, J. Zeng, J. Duan, H. Shi, and J. Wang. (2018). Inward-facing conformation of l-ascorbate transporter suggests an elevator mechanism. Cell Discov 4: 35.
Martinez-Jéhanne, V., C. Pichon, L. du Merle, O. Poupel, N. Cayet, C. Bouchier, and C. Le Bouguénec. (2012). Role of the vpe carbohydrate permease in Escherichia coli urovirulence and fitness in vivo. Infect. Immun. 80: 2655-2666.
Saier, M.H., Jr. and J. Reizer. (1994). The bacterial phosphotransferase system: new frontiers 30 years later. Mol. Microbiol. 13: 755-764.
Saier, M.H., R.N. Hvorup, and R.D. Barabote. (2005). Evolution of the bacterial phosphotransferase system: from carriers and enzymes to group translocators. Biochem Soc Trans 33: 220-224.
Tchieu, J.H., V. Norris, J.S. Edwards, and M.H. Saier, Jr. (2002). The complete phosphotransferase system in Escherichia coli. In The Bacterial Phosphotransferase System (JMMB Symposium Series, Vol. 5), Chapter 2 (M.H. Saier, Jr., ed.). Wymondham, UK: Horizon Scientific Press, pp. 9-51.
Yew, W.S. and J.A. Gerlt. (2002). Utilization of L-ascorbate by Escherichia coli K-12: assignments of functions to products of the yif-sga and yia-sgb operons. J. Bacteriol. 184: 302-306.
Zhang, Z., M. Aboulwafa, M.H. Smith, and M.H. Saier, Jr. (2003). The ascorbate transporter of Escherichia coli. J. Bacteriol. 185: 2243-2250.